Carbohydrate Metabolism:Propanoate metabolism in an organism that the file does not name
Subsystem of OptFlux repository model iCY1106, a genome-scale metabolic model of an organism that the file does not name. It holds 13 reactions and 8 genes.

1. acyl-coa dehydrogenase, EC 1.3.8.7
   Propanoyl-CoA ⇌ 2 H+ + Propenoyl-CoA  (mitochondrion)
   Genes: (MA-112-54) or (MA-153-668)

2. acyl-coa dehydrogenase, EC 1.3.8.7
   Propanoyl-CoA ⇌ 2 H+ + Propenoyl-CoA  (cytoplasm)
   Genes: MA-323-148

3. enoyl-CoA hydratase, EC 4.2.1.17
   3-Hydroxypropionyl-CoA ⇌ H2O + Propenoyl-CoA  (mitochondrion)
   Genes: MA-139-12

4. enoyl-CoA hydratase, EC 4.2.1.17
   3-Hydroxypropionyl-CoA ⇌ H2O + Propenoyl-CoA  (cytoplasm)
   Genes: (MA-139-12) or (MA-323-148)

5. unknown, EC 1.1.1.-
   NADP+ + 3-Hydroxypropionyl-CoA → NADPH + H+ + 3-Oxopropionyl-CoA  (mitochondrion)

6. no ec
   NADPH + 2 H+ + malonyl-coa ⇌ NADP+ + H2O + 3-Oxopropionyl-CoA  (mitochondrion)

7. unknown, EC 1.1.1.-
   NADP+ + 3-Hydroxypropionyl-CoA → H+ + NADPH + 3-Oxopropionyl-CoA  (cytoplasm)

8. no ec
   2 H+ + NADPH + malonyl-coa ⇌ H2O + NADP+ + 3-Oxopropionyl-CoA  (cytoplasm)

9. 3-hydroxyisobutyryl-CoA hydrolase, EC 3.1.2.4
   H2O + (S)-3-hydroxy-isobutanoyl-CoA → H+ + CoA + 3-Hydroxyisobutyrate  (cytoplasm)
   Genes: MA-120-149

10. 3-hydroxyisobutyryl-CoA hydrolase, EC 3.1.2.4
   H2O + (S)-3-hydroxy-isobutanoyl-CoA → CoA + H+ + 3-Hydroxyisobutyrate  (mitochondrion)
   Genes: MA-120-149

11. Acetyl-CoA carboxylase, EC 6.4.1.2
   acetyl coenzyme a + carboxybiotin-carboxyl-carrier protein → malonyl-coa + biotin-carboxyl-carrier protein  (cytoplasm)
   Genes: MA-184-380 Closed in the default model.

12. malonyl-CoA decarboxylase, EC 4.1.1.9
   H+ + malonyl-coa → acetyl coenzyme a + CO2  (mitochondrion)
   Genes: MA-153-718

13. 4-Aminobutyrate transaminase, EC 2.6.1.19
   2-oxoglutarate + beta-alanine ⇌ l-glutamate + 3-oxopropanoate;nalonate semialdehyde  (mitochondrion)
   Genes: MA-334-90